Pathway figure: Proposed model: a plant viral effector suppresses NbFER‐NbRALF1‐mediated intracellular immunity in N
Paper: A plant viral effector subverts FER‐RALF1 module‐mediated intracellular immunity. Penghuan Rui, et al. Plant Biotechnol J. 2025 Jul;23(7). PMC12205892, F8
Candidate Homo sapiens genes, from OCR of the figure and alias matching: FER

Caption: A proposed model: a plant viral effector suppresses NbFER‐NbRALF1‐mediated intracellular immunity in N. benthamiana. In the absence of TuMV infection, NbRALF1 likely recognizes the intracellular CD of FER to activate its kinase activity and subsequent initial downstream immune responses. Upon TuMV infection, NbRALF1 is upregulated and co‐operates with NbFER to enhance the plant immunity response, probably by binding with the intracellular cytoplasmic domain of FER. To counteract this defence, TuMV‐encoded 6K2 targets NbRALF1 for degradation via the 26S proteasome pathway, thereby subverting the NbRALF1‐NbFER module‐mediated host immunity defence and finally establishing successful infection. The figure was partially created using BioRender
